5-(3-(3-hydroxyphenoxy)azetidin-1-yl)-5-methyl-2,2-diphenylhexanamide
Cavia, Comparative Toxicogenomics Database, MeSH C568516

Effects on cell and tissue processes:
- 5-(3-(3-hydroxyphenoxy)azetidin-1-yl)-5-methyl-2,2-diphenylhexanamide affects regulation of relaxation of smooth muscle, in Trachea (PMID 21870878)
